Disease: Harderoporphyria
KEGG disease H03059
Category: Inherited metabolic disorder

Harderoporphyria (HARPO) is a rare erythropoietic variant form of hereditary coproporphyria, characterized by neonatal hemolytic anemia, sometimes accompanied by skin lesions and the accumulation of harderoporphyrin in feces. It has been reported that mutations in CPOX cause harderoporphyria. CPOX encodes the mitochondrial enzyme coproporphyrinogen oxidase. CPOX catalyzes the stepwise oxidative decarboxylation of the heme precursor, coproporphyrinogen III, to protoporphyrinogen IX via a tricarboxylic intermediate, harderoporphyrinogen.

Genes:
CPOX (coproporphyrinogen oxidase)

Classification:
Human diseases in ICD-11 classification > 05 Endocrine, nutritional or metabolic diseases > Metabolic disorders > Inborn errors of metabolism > 5C58  Inborn errors of porphyrin or heme metabolism

Cross-references:
ICD-11: 5C58.1Y
OMIM: 618892

References:
Hasanoglu A et al. Harderoporphyria due to homozygosity for coproporphyrinogen oxidase missense mutation H327R. J Inherit Metab Dis 34:225-31 (2011) doi:10.1007/s10545-010-9237-9
Schmitt C et al. Mutations in human CPO gene predict clinical expression of either hepatic hereditary coproporphyria or erythropoietic harderoporphyria. Hum Mol Genet 14:3089-98 (2005) doi:10.1093/hmg/ddi342
